3',3'-cGAMP(out) + 5-amino-1-(5-phospho-beta-D-ribosyl)imidazole-4-carboxamide(in) = 3',3'-cGAMP(in) + 5-amino-1-(5-phospho-beta-D-ribosyl)imidazole-4-carboxamide(out)
Rhea reaction RHEA:60468

Left side:
- 3',3'-cGAMP [c-GMP-AMP(2−)] (outside): CHEBI:71501; formula C20H22N10O13P2, charge -2; SMILES Nc1nc2c(ncn2[C@@H]2O[C@@H]3COP(=O)([O-])O[C@H]4[C@@H](O)[C@H](n5cnc6c(N)ncnc65)O[C@@H]4COP(=O)([O-])O[C@H]3[C@H]2O)c(=O)[nH]1
- 5-amino-1-(5-phospho-beta-D-ribosyl)imidazole-4-carboxamide [5-amino-1-(5-phospho-D-ribosyl)imidazole-4-carboxamide(2−)] (inside): CHEBI:58475; formula C9H13N4O8P, charge -2; SMILES NC(=O)c1ncn([C@@H]2O[C@H](COP(=O)([O-])[O-])[C@@H](O)[C@H]2O)c1N
Right side:
- 3',3'-cGAMP [c-GMP-AMP(2−)] (inside): CHEBI:71501; formula C20H22N10O13P2, charge -2; SMILES Nc1nc2c(ncn2[C@@H]2O[C@@H]3COP(=O)([O-])O[C@H]4[C@@H](O)[C@H](n5cnc6c(N)ncnc65)O[C@@H]4COP(=O)([O-])O[C@H]3[C@H]2O)c(=O)[nH]1
- 5-amino-1-(5-phospho-beta-D-ribosyl)imidazole-4-carboxamide [5-amino-1-(5-phospho-D-ribosyl)imidazole-4-carboxamide(2−)] (outside): CHEBI:58475; formula C9H13N4O8P, charge -2; SMILES NC(=O)c1ncn([C@@H]2O[C@H](COP(=O)([O-])[O-])[C@@H](O)[C@H]2O)c1N
Reaction SMILES (left to right): NC1=NC2=C(/N=C\N2[C@@H]2O[C@@H]3COP(=O)([O-])O[C@H]4[C@@H](O)[C@H](N5/C=N\C6=C5N=CN=C6N)O[C@@H]4COP(=O)([O-])O[C@H]3[C@H]2O)C(=O)N1.[H][C@]1(COP(=O)([O-])[O-])O[C@@]([H])(N2C=NC(C(N)=O)=C2N)[C@H](O)[C@@H]1O>>NC1=NC2=C(/N=C\N2[C@@H]2O[C@@H]3COP(=O)([O-])O[C@H]4[C@@H](O)[C@H](N5/C=N\C6=C5N=CN=C6N)O[C@@H]4COP(=O)([O-])O[C@H]3[C@H]2O)C(=O)N1.[H][C@]1(COP(=O)([O-])[O-])O[C@@]([H])(N2C=NC(C(N)=O)=C2N)[C@H](O)[C@@H]1O
Status: approved, transport across a membrane, chemically balanced.

Enzymes curated in Swiss-Prot (1 proteins, 1 organisms):
- Homo sapiens (Human): SLC19A1, Reduced folate transporter (P41440; physiological direction left-to-right; experimental; PMID:31126740)

Literature: PMID:22554803, PMID:31126740
